EC 3.4.99.B1: RCE1 (BRENDA) (part 1 of 2)
Reaction: Proteolytically removes the C-terminal three residues of farnesylated and geranylated proteins
Class: Hydrolases > Acting on peptide bonds (peptidases) > Endopeptidases of unknown catalytic mechanism (sub-subclass is currently empty)
Synonyms: At Rce1p, hRCE1, Hs Rce1p, human Ras-converting enzyme, isoprenylated protein peptidase, RACE, Ras and a-factor converting enzyme, Ras converting enzyme, Ras converting enzyme 1, Ras-converting enzyme, Ras-converting enzyme 1, RCE1, Rce1p, Sc Rce1p, type II CAAX protease

Hollander, I.; Frommer, E.; Mallon, R. Human Ras-Converting Enzyme (hRCE1) Endoproteolytic Activity on K-Ras-Derived Peptides (2000), Anal. Biochem., 286, 129-137.
Organisms: Homo sapiens
Natural substrates and products: K-Ras(farnesyl)VIM + H2O -> K-Ras(farnesyl) + VIM
Substrates and products: 2-aminobenzoyl-KSKTKC(farnesyl)dinitrophenyldiaminopropionic acid-IM + H2O -> 2-aminobenzoyl-KSKTKC(farnesyl) + dinitrophenyldiaminopropionic acid-IM (34% of activity with KSKTKC(farnesyl)VIM); 2-aminobenzoyl-KSKTKC(farnesyl)lysine-epsilon-dinitrophenyl-IM + H2O -> 2-aminobenzoyl-KSKTKC(farnesyl) + lysine-epsilon-dinitrophenyl-IM (50% of activity with KSKTKC(farnesyl)VIM); 2-aminobenzoyl-KSKTKC(farnesyl)VI + H2O -> ?; 2-aminobenzoyl-KSKTKC(farnesyl)VI-dinitrophenyldiaminopropionic acid + H2O -> 2-aminobenzoyl-KSKTKC(farnesyl) + VI-dinitrophenyldiaminopropionic acid (4.8% of activity with KSKTKC(farnesyl)VIM); 2-aminobenzoyl-KSKTKC(farnesyl)VI-lysine-epsilon-dinitrophenyl + H2O -> 2-aminobenzoyl-KSKTKC(farnesyl) + VI-lysine-epsilon-dinitrophenyl (25% of activity with KSKTKC(farnesyl)VIM); 2-aminobenzoyl-KSKTKC(farnesyl)VIM + H2O -> 2-aminobenzoyl-KSKTKC(farnesyl) + VIM; 7-methoxycoumarin-4-acetyl-KSKTKC(farnesyl)-dinitrophenyldiaminopropionic acid-IM + H2O -> 7-methoxycoumarin-4-acetyl-KSKTKC(farnesyl) + dinitrophenyldiaminopropionic acid-IM (2.5% of activity with KSKTKC(farnesyl)VIM); 7-methoxycoumarin-4-acetyl-KSKTKC(farnesyl)-VI-dinitrophenyldiaminopropionic acid + H2O -> 7-methoxycoumarin-4-acetyl-KSKTKC(farnesyl) + VI-dinitrophenyldiaminopropionic acid (1% of activity with KSKTKC(farnesyl)VIM); 7-methoxycoumarin-4-acetyl-KSKTKC(farnesyl)lysine-epsilon-dinitrophenyl + H2O -> 7-methoxycoumarin-4-acetyl-KSKTKC(farnesyl) + lysine-epsilon-dinitrophenyl-IM; 7-methoxycoumarin-4-acetyl-KSKTKC(farnesyl)VI-lysine-epsilon-dinitrophenyl + H2O -> 7-methoxycoumarin-4-acetyl-KSKTKC(farnesyl) + VI-lysine-epsilon-dinitrophenyl (2% of activity with KSKTKC(farnesyl)VIM); 7-methoxycoumarin-4-acetyl-KSKTKC(farnesyl)VIM + H2O -> 7-methoxycoumarin-4-acetyl-KSKTKC(farnesyl) + VIM (35% of activity with KSKTKC(farnesyl)VIM); KSKTKC(farnesyl)VIM + H2O -> KSKTKC(farnesyl) + VIM (no activity with unfarnesylated peptides)
Inhibitors (-): N-Boc-Cys(farnesyl)-methylenamin-VIM-OH (i.e. isoprenyl protease inhibitor RPI, 0.000058 mM, 50% inhibition)
KM: 0.002 mM for K-Ras(farnesyl)VIM; 0.003 mM for 2-aminobenzoyl-KSKTKC(farnesyl); 0.003 mM for 2-aminobenzoyl-KSKTKC(farnesyl)lysine-epsilon-dinitrophenyl-IM; 0.004 mM for KSKTKC(farnesyl)VIM; 0.004 mM for 7-methoxycoumarin-4-acetyl-KSKTKC(farnesyl)VIM; 0.004 mM for 7-methoxycoumarin-4-acetyl-KSKTKC(farnesyl)VI-lysine-epsilon-dinitrophenyl; 0.004 mM for 7-methoxycoumarin-4-acetyl-KSKTKC(farnesyl)-dinitrophenyldiaminopropionic acid-IM; 0.004 mM for 2-aminobenzoyl-KSKTKC(farnesyl)VIM; 0.004 mM for 2-aminobenzoyl-KSKTKC(farnesyl)VI; 0.004 mM for 2-aminobenzoyl-KSKTKC(farnesyl)VI-dinitrophenyldiaminopropionic acid; 0.005 mM for 7-methoxycoumarin-4-acetyl-KSKTKC(farnesyl)-VI-dinitrophenyldiaminopropionic acid; 0.005 mM for 2-aminobenzoyl-KSKTKC(farnesyl)VI-lysine-epsilon-dinitrophenyl; 0.006 mM for 7-methoxycoumarin-4-acetyl-KSKTKC(farnesyl)lysine-epsilon-dinitrophenyl
Localisation: membrane
Molecular weight: 35000 Da
Cloning: expression in Sf9 cells
Names used: human Ras-converting enzyme (abbrevation hRCE1)

Dolence, J.M.; Steward, L.E.; Dolence, E.K.; Wong, D.H.; Poulter, C.D. Studies with Recombinant Saccharomyces cerevisiae CaaX Prenyl Protease Rce1p (2000), Biochemistry, 39, 4096-4104.
Organisms: Saccharomyces cerevisiae
Substrates and products: dansyl-G(farnesyl)CIIS + H2O -> dansyl-G(farnesyl)C + IIS; dansyl-GLP(farnesyl)CVVM + H2O -> dansyl-GLP(farnesyl)C + VVM; dansyl-KTK(farnesyl)CVIM + H2O -> dansyl-KTK(farnesyl)C + VIM; dansyl-SAK(farnesyl)CVLS + H2O -> dansyl-SAK(farnesyl)C + VLS; dansyl-WDPA(farnesyl)CVIA + H2O -> dansyl-WDPA(farnesyl)C + VIA; dansyl-WDPA(geranylgeranyl)CVIA + H2O -> dansyl-WDPA(geranylgeranyl)C + VIA
Inhibitors (-): Ca2+ (0.087 mM, 97% inhibition); Co2+ (0.087 mM, 48% inhibition); Cu+ (0.087 mM, 97% inhibition); Mersalyl acid (0.022 mM, 99% inhibition); methyl methanothiosulfonate (0.05 mM, 40% inhibition); not inhibited by protese inhibitors bestatin, antipain, chymostatin, pepstatin A, leupeptin, E64 and PMSF; N-Boc-Cys(farnesyl)-methylenamin-VIM-OH (0.0001 mM, 50% inhibition); Nalpha-tosyl-L-lysine chloromethyl ketone (0.3 mM, 32% inhibition); Nalpha-tosyl-L-phenylalanine chloromethyl ketone (0.3 mM, 94% inhibition); Ni2+ (0.087 mM, 48% inhibition); p-hydroxymercuribenzoic acid (0.022 mM, 99% inhibition); p-Hydroxymercuriphenylsulfonic acid (0.022 mM, 99% inhibition); Zn2+ (0.087 mM, 99% inhibition)
Localisation: integral to membrane
Variants: C251A (no proteolytic activity); E156A (no proteolytic activity); H194A (no proteolytic activity); H196A (50% of wild-type activity); H197A (8% of wild-type activity); H248A (no proteolytic activity)
Cloning: expression in Saccharomyces cerevisiae
Names used: Ras and a-factor converting enzyme; Rce1p

Otto, J.C.; Kim, E.; Young, S.G.; Casey, P.J. Cloning and characterization of a mammalian prenyl protein-specific protease (1999), J. Biol. Chem., 274, 8379-8382.
Organisms: Homo sapiens
Protein: RCE1 (Q9Y256)
Substrates and products: farnesyl-Ha-Ras-CaaX + H2O -> farnesyl-Ha-Ras-C + aaX; farnesyl-Ki-Ras-CaaX + H2O -> farnesyl-Ki-Ras-C + aaX (specific for prenylated proteins containing a C-terminal CaaX motif); farnesyl-N-Ras-CaaX + H2O -> farnesyl-N-Ras-C + aaX; G-gamma1-CaaX + H2O -> G-gamma1-C + aaX; geranylgeranyl-Ki-Ras-CaaX + H2O -> geranylgeranyl-Ki-Ras-C + aaX; geranylgeranyl-Rab1b-CaaX + H2O -> geranylgeranyl-Rab1b-C + aaX; Ki-Ras + H2O -> ?
Inhibitors (-): RPI (farnesyl-peptide analogue, 0.000005 mM, 50% inhibition)
KM: 0.0005 mM for Ki-Ras (farnesylated or geranylgeranylated)
Localisation: membrane (multiple predicted transmembrane domains)
Cloning: expression in Sf9 insect cells
Names used: hRCE1

Ashby, M.N.; Rine, J. Ras and a-factor converting enzyme (1995), Methods Enzymol., 250, 235-251.
Organisms: Saccharomyces cerevisiae
Natural substrates and products: a-factor-CaaX + H2O -> a-factor-C + aaX (a stands for aliphatic amino acid, X is any amino acid); Ras-CaaX + H2O -> Ras-C + aaX (a stands for aliphatic amino acid, X is any amino acid)
Substrates and products: KWDPA(farnesyl)CVIA + H2O -> KWDPA(farnesyl)C + VIA; KWDPAC(S-trans,trans-farnesyl)VIA + H2O -> KWDPAC(S-trans,trans-farnesyl) + VIA
KM: 0.0028 mM for KWDPA(farnesyl)CVIA (37°C)
Specific activity: 0.00974 µmol/min/mg (in extract of membrane preparation)
Localisation: membrane
Names used: RACE (i.e. Ras and a-factor converting enzyme)

Trueblood, C.E.; Boyartchuk, V.L.; Picologlou, E.A.; Rozema, D.; Poulter, C.D.; Rine, J. The CaaX proteases, Afc1p and Rce1p, have overlapping but distinct substrate specificities (2000), Mol. Cell. Biol., 20, 4381-4392.
Organisms: Saccharomyces cerevisiae
Natural substrates and products: a-factor-CaaX + H2O -> a-factor-C + aaX (removal of the last three amino acids of carboxyl-terminal sequence motif CaaX, enzyme proteolyzes a-factor with A, V, L, I, C or M at the a1 position, V, L, I, C or M at the a2 position or any amino acid at the X position)
Variants: E139K (increase in proteolysis of a-factor-CAMQ); F189L (increase in proteolysis of a-factor-CAMQ); Q201R (increase in proteolysis of a-factor-CAMQ)
Names used: Rce1p

Boyartchuk.V.L.; Ashby, M.N.; Rine, J. Modulation of Ras and a-factor function by carboxyl-terminal proteolysis (1997), Science, 275, 1796-1800.
Organisms: Saccharomyces cerevisiae
Natural substrates and products: a-factor-CaaX + H2O -> a-factor-C + aaX (a stands for aliphatic amino acid, X is any amino acid); Ras2 + H2O -> Ras2-C + aaX (a stands for aliphatic amino acid, X is any amino acid)
Localisation: integral to membrane
Names used: Ras and a-factor converting enzyme (i.e. RACE)

Pei, J.; Grishin, N.V. Type II CAAX prenyl endopeptidases belong to a novel superfamily of putative membrane-bound metalloproteases (2001), Trends Biochem. Sci., 26, 275-277.
Organisms: Saccharomyces cerevisiae
Natural substrates and products: a-factor + H2O -> fragments of a-factor; Ras + H2O -> fragments of Ras
Metals and ions: probably a metallo-dependent enzyme
Variants: E156A (inactivation); H184A (inactivation); H186A (no inactivation); H187A (no inactivation); H284A (inactivation)
Names used: Ras and a-factor converting enzyme; RCE1; type II CAAX protease

Bergo, M.O.; Young, S.G. Mammalian farnesylated protein-converting enzyme 1 (2004), Handbook of Proteolytic Enzymes (Barrett, A. J. , Rawlings, N. D. , Woessner, J. F. , eds. )Academic Press, 1, 466-468.
Organisms: Saccharomyces cerevisiae
Substrates and products: a-factor-CaaX + H2O -> a-factor-C + aaX
Variants: Rce1-deficient cells, uncleaved CaaX accumulates
Names used: Rce1p

Casey, P.J.; Rando, R.R. Isoprenylated protein peptidase Rce1 (2004), Handbook of Proteolytic Enzymes (Barrett, A. J. , Rawlings, N. D. , Woessner, J. F. , eds. )Academic Press, 2, 2123-2127.
Organisms: Bos taurus, Homo sapiens, Mus musculus, Saccharomyces cerevisiae
Substrates and products: a-factor-CaaX + H2O -> a-factor-C + aaX (CaaX proteolysis of all three forms of Ras and other CaaX proteins is absent in RCE1 deficient mice, RCE1 is required for correct localization of these proteins) [Mus musculus]; N-acetyl-S-farnesyl-Cys-Val-Ile-Ser + H2O -> N-acetyl-S-farnesyl-Cys + Val-Ile-Ser [Bos taurus]; N-Boc-S-farnesyl-L-Cys-Val-Ile-Met + H2O -> N-Boc-S-farnesyl-L-Cys + Val-Ile-Met [Bos taurus]
Inhibitors (-): beta-(2-naphthyl)-Ala-CH2Cl (affinity labeling agent of the enzyme) [Bos taurus]; not inhibited by chyostatin, DTT, E-64, 1,10-phenanthroline and PMSF, Tos-Lys-CH2Cl [Bos taurus]; N-Boc-S-farnesyl-L-cys-CH2Cl [Bos taurus]; N-Boc-S-farnesyl-L-cysteine aldehyde (potent competetive inhibitor) [Bos taurus]; p-chloromercuribenzoate (inactivates the partially purified enzyme, with 0.005 mM substantial inhibition) [Bos taurus]; pseudo peptide R (CH2-NH) [Bos taurus]; Tos-Phe-CH2Cl (affinity labeling agent of the enzyme) [Bos taurus]
Ki: 0.000085 mM for pseudo peptide R (CH2-NH) [Bos taurus]; 0.002 mM for N-Boc-S-farnesyl-L-cysteine aldehyde [Bos taurus]; 0.03 mM for N-Boc-S-farnesyl-L-cys-CH2Cl [Bos taurus]
KM: 0.0057 mM for N-acetyl-S-farnesyl-L-cysteinyl-L-valyl-L-isoleucyl-L-serine [Bos taurus]
Specific activity: 0.00000251 µmol/min/mg (with N-acetyl-S-farnesyl-Cys+Val-Ile-Ser as substrate) [Bos taurus]
Localisation: membrane [Homo sapiens]; microsome [Bos taurus]
Source tissue: carcinoma cell line (from skin) [Mus musculus]; liver [Bos taurus]; MEF cell [Mus musculus]; Sf9 cell [Homo sapiens]
Variants: RCE1 deficient mice generated, loss of the enzyme results in late embryonic lethality [Mus musculus]
pH optimum: 7 [Bos taurus]
Application: medicine (excision of RCE1 from skin carcinoma cell line retards the growth of cells significantly, and this effect was exaggerated by co-treatment with farnesyl-transferase inhibitor) [Mus musculus]
Names used: isoprenylated protein peptidase [Mus musculus, Homo sapiens, Saccharomyces cerevisiae, Bos taurus]; RCE1 [Mus musculus, Homo sapiens, Saccharomyces cerevisiae, Bos taurus]

Fueller, F.; Bergo, M.O.; Young, S.G.; Aktories, K.; Schmidt, G. Endoproteolytic processing of RhoA by Rce1 is required for the cleavage of RhoA by Yersinia enterocolitica outer protein T (2006), Infect. Immun., 74, 1712-1717.
Organisms: Homo sapiens
Substrates and products: a-factor-CaaX + H2O -> a-factor-C + aaX (endoproteolytic removal of the last three amino acids by Rce1 (i.e, -aaX))
Localisation: membrane
Variants: C139A (Yersinia enterocolitca outer protein T mutant, catalytically inactive)
Cloning: into the retroviral transfer vector pREX
Application: Rce1-mediated removal of of the last three amino acids from isoprenylated Rho GTPases is required for the proteolytic activity of Yersinia enterocolitca outer protein T in living cells
Names used: Ras-converting enzyme 1; RCE1

Bergo, M.O.; Lieu, H.D.; Gavino, B.J.; Ambroziak, P.; Otto, J.C.; Casey, P.J.; Walker, Q.M.; Young, S.G. On the physiological importance of endoproteolysis of CAAX proteins: heart-specific RCE1 knockout mice develop a lethal cardiomyopathy (2004), J. Biol. Chem., 279, 4729-4736.
Organisms: Mus musculus
Substrates and products: a-factor-CaaX + H2O -> a-factor-C + aaX
Localisation: endoplasmic reticulum; membrane; fibroblast
Source tissue: heart; liver
Variants: heart specific and liver specific Rce1 knockout mice
Application: medicine (Rce1 knockout mice have a dilated cardiomyopathy, by contrast, liver-specific Rce1 knockout mice appear healthy, endoproteolytic processing of CAAX proteins is essential for cardiac function but less important for the liver)
Names used: RCE1

Plummer, L.J.; Hildebrandt, E.R.; Porter, S.B.; Rogers, V.A.; McCracken, J.; Schmidt, W.K. Mutational analysis of the ras converting enzyme reveals a requirement for glutamate and histidine residues (2006), J. Biol. Chem., 281, 4596-4605.
Organisms: Arabidopsis thaliana, Caenorhabditis elegans, Drosophila melanogaster, Homo sapiens, Schizosaccharomyces pombe, Saccharomyces cerevisiae
Protein: strain RC757, strain SM1068, strain SM3614, strain STY50 [Saccharomyces cerevisiae]
Substrates and products: a-factor derived synthetic farnesylated pentadecapeptide + H2O -> ? [Saccharomyces cerevisiae]; CALM + H2O -> ? [Homo sapiens, Saccharomyces cerevisiae]; CALQ + H2O -> ? [Homo sapiens, Saccharomyces cerevisiae]; CAMQ + H2O -> ? [Homo sapiens, Saccharomyces cerevisiae]; CASQ + H2O -> ? (no cleavage when RCE1 is expressed from low copy plasmids or is overexpressed) [Arabidopsis thaliana, Caenorhabditis elegans]; CASQ + H2O -> ? (no cleavage when RCE1 is expressed from low copy plasmids, but overexpressed RCE1 appears to have marginal activity towards CASQ) [Saccharomyces cerevisiae]; CSVM + H2O -> ? [Homo sapiens, Saccharomyces cerevisiae]; CTLM + H2O -> ? [Homo sapiens]; CTLM + H2O -> ? (one of the preferred CAAX motifs, when RCE1 is expressed from low copy plasmids or is overexpressed) [Saccharomyces cerevisiae, Arabidopsis thaliana, Caenorhabditis elegans]; CTSM + H2O -> ? [Homo sapiens, Saccharomyces cerevisiae]; CTVM + H2O -> ? [Homo sapiens, Saccharomyces cerevisiae]; CVIA + H2O -> ? [Homo sapiens]; CVIA + H2O -> ? (one of the preferred CAAX motifs, when RCE1 is expressed from low copy plasmids or is overexpressed) [Saccharomyces cerevisiae, Arabidopsis thaliana, Caenorhabditis elegans]; CTSQ motif poorly cleaved [Homo sapiens, Saccharomyces cerevisiae]
KM: 0.00144 mM for a-factor derived synthetic farnesylated pentadecapeptide (mutant H197A) [Saccharomyces cerevisiae]; 0.00172 mM for a-factor derived synthetic farnesylated pentadecapeptide (wild type) [Saccharomyces cerevisiae]; 0.00234 mM for a-factor derived synthetic farnesylated pentadecapeptide (mutant C251A) [Saccharomyces cerevisiae]; 0.00326 mM for a-factor derived synthetic farnesylated pentadecapeptide (mutant H196A) [Saccharomyces cerevisiae]
Localisation: membrane [Homo sapiens, Saccharomyces cerevisiae, Arabidopsis thaliana, Caenorhabditis elegans]
Variants: C251A (wild-type in function) [Saccharomyces cerevisiae]; E156A (activity only when overexpressed) [Saccharomyces cerevisiae]; E156D (marginal activity, overexpression significantly boosts the activity) [Saccharomyces cerevisiae]; E156Q (no activity) [Saccharomyces cerevisiae]; E157A (diminished but significant activity) [Saccharomyces cerevisiae]; F190A (diminished but significant activity) [Saccharomyces cerevisiae]; H194A (invariably inactive) [Saccharomyces cerevisiae]; H196A (wild-type in function) [Saccharomyces cerevisiae]; H197A (wild-type in function) [Saccharomyces cerevisiae]; H248A (activity only when overexpressed) [Saccharomyces cerevisiae]; strain yWS163, that lacks the a-factor encoding genes and the CAAX protease genes [Saccharomyces cerevisiae]; N252A (diminished but significant activity) [Saccharomyces cerevisiae]; Y160A (diminished but significant activity) [Saccharomyces cerevisiae]
Names used: Ras-converting enzyme [Drosophila melanogaster, Homo sapiens, Saccharomyces cerevisiae, Arabidopsis thaliana, Schizosaccharomyces pombe, Caenorhabditis elegans]; RCE1 [Drosophila melanogaster, Homo sapiens, Saccharomyces cerevisiae, Arabidopsis thaliana, Schizosaccharomyces pombe, Caenorhabditis elegans]; Rce1p [Saccharomyces cerevisiae]

Michaelson, D.; Ali, W.; Chiu, V.K.; Bergo, M.; Silletti, J.; Wright, L.; Young, S.G.; Philips, M. Postprenylation CAAX processing is required for proper localization of Ras but not Rho GTPases (2005), Mol. Biol. Cell, 16, 1606-1616.
Organisms: Mus musculus
Protein: littermate embryo
Substrates and products: In MEF cells lacking Rce1, farnesylated Ras proteins are mislocalized, intracellular localizations of geranylated Rho GTPases are not perturbed, RhoGDI binding and actin remodeling is normal in Rce1-deficient cells, swapping geranylgernalytion for farnesylation on Ras proteins or vice versa on Rho proteins reversed the differential sensitivity to Rce1 deficiency
Source tissue: MEF cell
Variants: MEF cells lacking Rce1
Names used: RCE1

Porter, S.B.; Hildebrandt, E.R.; Breevoort, S.R.; Mokry, D.Z.; Dore, T.M.; Schmidt, W.K. Inhibition of the CaaX proteases Rce1p and Ste24p by peptidyl (acyloxy)methyl ketones (2007), Biochim. Biophys. Acta, 1773, 853-862.
Organisms: Arabidopsis thaliana, Homo sapiens, Saccharomyces cerevisiae
Substrates and products: 2-aminobenzoyl-KSKTKC(farnesyl)-K(Dnp)-IM + H2O -> ? (cleavage of a quenched fluorogenic farnesylated peptide that is based on the C-terminal sequence of the K-Ras4b precursor (ABZ-KSKTKC(farnesyl)QLIM)) [Saccharomyces cerevisiae]; 2-aminobenzoyl-KSKTKC(farnesyl)-K(Dnp)-IM + H2O -> ? (cleavage of a quenched fluorogenic farnesylated peptide that is based on the C-terminal sequence of the K-Ras4b precursor (aminobenzoylZ-KSKTKC(farnesyl)-K(Dnp)-IM)) [Arabidopsis thaliana]; 2-aminobenzoyl-KSKTKC(farnesyl)QLIM + H2O -> ? (cleavage of a quenched fluorogenic farnesylated peptide that is based on the C-terminal sequence of the K-Ras4b precursor (2-aminobenzoyl-KSKTKC(farnesyl)-K(Dnp)-IM)) [Homo sapiens]; YIIKGVFWDPAC(farnesyl)-VIA + H2O -> a-factor + ? [Saccharomyces cerevisiae]
Inhibitors (-): benzyloxycarbonyl-Phe-Ala-2,4,6-trimethylbenzoyloxymethyl ketone (0.25 mM, 8% inhibition of cleavage of a quenched fluorogenic farnesylated peptide that is based on the C-terminal sequence of the K-Ras4b precursor (2-aminobenzoyl-KSKTKC(farnesyl)-K(Dnp)-IM)) [Arabidopsis thaliana]; benzyloxycarbonyl-Phe-Ala-2,4,6-trimethylbenzoyloxymethyl ketone (0.25 mM, 12% inhibition of cleavage of a quenched fluorogenic farnesylated peptide that is based on the C-terminal sequence of the K-Ras4b precursor (2-aminobenzoyl-KSKTKC(farnesyl)-K(Dnp)-IM)) [Homo sapiens]; benzyloxycarbonyl-Phe-Ala-2,4,6-trimethylbenzoyloxymethyl ketone (0.25 mM, 10% inhibition of cleavage of a quenched fluorogenic farnesylated peptide that is based on the C-terminal sequence of the K-Ras4b precursor (2-aminobenzoyl-KSKTKC(farnesyl)-K(Dnp)-IM)) [Saccharomyces cerevisiae]; benzyloxycarbonyl-Phe-Lys-2,4,6-trimethylbenzoyloxymethyl ketone (0.25 mM, 61% inhibition of cleavage of a quenched fluorogenic farnesylated peptide that is based on the C-terminal sequence of the K-Ras4b precursor (2-aminobenzoyl-KSKTKC(farnesyl)-K(Dnp)-IM), inhibition is not readily reversible) [Arabidopsis thaliana]; benzyloxycarbonyl-Phe-Lys-2,4,6-trimethylbenzoyloxymethyl ketone (0.25 mM, 94% inhibition of cleavage of a quenched fluorogenic farnesylated peptide that is based on the C-terminal sequence of the K-Ras4b precursor (2-aminobenzoyl-KSKTKC(farnesyl)-K(Dnp)-IM), inhibition is not readily reversible) [Homo sapiens]; benzyloxycarbonyl-Phe-Lys-2,4,6-trimethylbenzoyloxymethyl ketone (0.25 mM, 75% inhibition of cleavage of a quenched fluorogenic farnesylated peptide that is based on the C-terminal sequence of the K-Ras4b precursor (2-aminobenzoyl-KSKTKC(farnesyl)-K(Dnp)-IM), inhibition is not readily reversible) [Saccharomyces cerevisiae]; tosyl-L-lysyl-chloromethylketone (0.25 mM, 26% inhibition of cleavage of a quenched fluorogenic farnesylated peptide that is based on the C-terminal sequence of the K-Ras4b precursor (2-aminobenzoyl-KSKTKC(farnesyl)-K(Dnp)-IM)) [Arabidopsis thaliana]; tosyl-L-lysyl-chloromethylketone (0.25 mM, 54% inhibition of cleavage of a quenched fluorogenic farnesylated peptide that is based on the C-terminal sequence of the K-Ras4b precursor (2-aminobvenzoyl-KSKTKC(farnesyl)-K(Dnp)-IM)) [Homo sapiens]; tosyl-L-lysyl-chloromethylketone (0.25 mM, 12% inhibition of cleavage of a quenched fluorogenic farnesylated peptide that is based on the C-terminal sequence of the K-Ras4b precursor (2-aminobenzoyl-KSKTKC(farnesyl)-K(Dnp)-IM)) [Saccharomyces cerevisiae]; tosyl-L-phenylalanyl-chloromethylketone (0.25 mM, complete inhibition of cleavage of a quenched fluorogenic farnesylated peptide that is based on the C-terminal sequence of the K-Ras4b precursor (2-aminobenzoyl-KSKTKC(farnesyl)-K(Dnp)-IM)) [Arabidopsis thaliana]; tosyl-L-phenylalanyl-chloromethylketone (0.25 mM, 93% inhibition of cleavage of a quenched fluorogenic farnesylated peptide that is based on the C-terminal sequence of the K-Ras4b precursor (2-aminobenzoyl-KSKTKC(farnesyl)-K(Dnp)-IM)) [Homo sapiens]; tosyl-L-phenylalanyl-chloromethylketone (0.25 mM, 68% inhibition of cleavage of a quenched fluorogenic farnesylated peptide that is based on the C-terminal sequence of the K-Ras4b precursor (2-aminobenzoyl-KSKTKC(farnesyl)-K(Dnp)-IM). No significant inhibition of a-factor production) [Saccharomyces cerevisiae]
pH optimum: 7.5 [Saccharomyces cerevisiae]
pH range: 6-7.5 (pH 6.0: 65% of maximal activity, pH 7.5: optimal activity) [Saccharomyces cerevisiae]
Names used: At Rce1p [Arabidopsis thaliana]; Hs Rce1p [Homo sapiens]; Sc Rce1p [Saccharomyces cerevisiae]

Wahlstrom, A.M.; Cutts, B.A.; Karlsson, C.; Andersson, K.M.; Liu, M.; Sjogren, A.K.; Swolin, B.; Young, S.G.; Bergo, M.O. Rce1 deficiency accelerates the development of K-RAS-induced myeloproliferative disease (2007), Blood, 109, 763-768.
Organisms: Mus musculus
Natural substrates and products: in the absence of Rce1, splenocytes and bone marrow cells expressing oncogenic KRAS yield more and larger colonies when grown in methylcellulose. The inactivation of Rce1 worsens the myeloproliferative disease caused by oncogenic K-RAS
Source tissue: hematopoietic cell (the inactivation of Rce1 actually increases peripheral leukocytosis, increases the release of immature hematopoietic cells into the circulation and the infiltration of cells into liver and spleen, and causes mice to die more rapidly)

Gillespie, J.R.; Yokoyama, K.; Lu, K.; Eastman, R.T.; Bollinger, J.G.; Van Voorhis, W.C.; Gelb, M.H.; Buckner, F.S. C-terminal proteolysis of prenylated proteins in trypanosomatids and RNA interference of enzymes required for the post-translational processing pathway of farnesylated proteins (2007), Mol. Biochem. Parasitol., 153, 115-124.
Organisms: Leishmania major, Trypanosoma brucei
Natural substrates and products: the Trypanosoma brucei RCE1 ortholog appears to be the dominant prenyl-CaaX protease [Trypanosoma brucei]
Cloning: membranes from Sf9 cells expressing the RCE1 ortholog of Leishmania major show proteolytic activity against farnesylated RAS-CVIM [Leishmania major]; membranes from Sf9 cells expressing the RCE1 ortholog of Trypanosoma brucei show proteolytic activity against farnesylated RAS-CVIM [Trypanosoma brucei]
Names used: Ras converting enzyme 1 [Trypanosoma brucei, Leishmania major]; RCE1 [Trypanosoma brucei, Leishmania major]

Hollander, I.J.; Frommer, E.; Aulabaugh, A.; Mallon, R. Human Ras converting enzyme endoproteolytic specificity at the P2' and P3' positions of K-Ras-derived peptides (2003), Biochim. Biophys. Acta, 1649, 24-29.
Organisms: Homo sapiens
Natural substrates and products: the enzyme is responsible for one step in Ras membrane localization
Substrates and products: KSKTKC(farnesyl)VI + H2O -> ? (a better substrate for hRCE1 than a KSKTKC(f)VIM); when hRCE1 activity is examined on the same K-Ras core peptide with H-Ras (VLS) or N-Ras (VVM) C-terminal AAX sequences, in each case, the CAA peptides are better hRCE1 substrates. For each peptide set the P2' (A) and P3' (X) positions appear independent in influencing hRCE1 activity on peptide substrates. The P3' position methionine is better than serine; while at the P2' position, isoleucine and valine are better than leucine
Localisation: membrane
Names used: Ras converting enzyme

Kyro, K.; Manandhar, S.P.; Mullen, D.; Schmidt, W.K.; Distefano, M.D. Photoaffinity labeling of Ras converting enzyme 1 (Rce1p) using a benzophenone-containing peptide substrate (2010), Bioorg. Med. Chem., 18, 5675-5684.
Organisms: Saccharomyces cerevisiae
Protein: wild-type strain SM3614
Substrates and products: Abz-L-Lys-L-Ser-L-Lys-L-The-L-Lys-S-[(2E)-4-[(3-benzoylbenzyl)oxy]-3-methylbut-2-en-1-yl]-L-Cys-N6-(3,5-dinitrophenyl)-L-LysL-L-Ile-L-Met + H2O -> Abz-L-Lys-L-Ser-L-Lys-L-The-L-Lys-S-[(2E)-4-[(3-benzoylbenzyl)oxy]-3-methylbut-2-en-1-yl]-L-Cys + N6-(3,5-dinitrophenyl)-L-LysL-L-Ile-L-Met (i.e. 2-aminobenzoyl-KSKTKC(3-methylbenzophenone prenyl ether)K(dinitrophenyl)IM, an aryl ketone-containing peptide photophore, incorporating a benzophenone-modified isoprenoid, synthesis and structure, mass spectrometrical analysis, overview; product: mass spectrometrical product analysis); Abz-L-Lys-L-Ser-L-Lys-L-The-L-Lys-S-[(2E,6E)-3,7,11-trimethyldodeca-2,6,10-trien-1-yl]-L-Cys-N6-(3,5-dinitrophenyl)-L-LysL-L-Ile-L-Met + H2O -> Abz-L-Lys-L-Ser-L-Lys-L-The-L-Lys-S-[(2E,6E)-3,7,11-trimethyldodeca-2,6,10-trien-1-yl]-L-Cys + N6-(3,5-dinitrophenyl)-L-LysL-L-Ile-L-Met (the isoprenylated peptide substrate is derived from the C-terminal sequence of mammalian K-Ras4B, synthesized from 2-aminobenzoyl-KSKTKCK(dinitrophenyl)IM, synthesis and structure, mass spectrometrical analysis, overview; product: mass spectrometrical product analysis); Rce1p proteolysis requires histidine and glutamate residues, sequential analysis of Rce1p identifies invariant residues reminiscent of a consensus HEXXH motif found in metalloproteases
Inhibitors (-): 1,10-phenanthroline; N6-[1-(4,4-dimethyl-2,6-dioxocyclohexylidene)ethyl]-N2-{4,15-dioxo-19-[(3aS,4S,6aR)-2-oxohexahydro-1H-thieno[3,4-d]imidazol-4-yl]-8,11,14-trioxa-5-azanonadecan-1-oyl}-L-lysyl-L-lysyl-L-seryl-L-lysyl-L-threonyl-L-lysyl-S-{(2E)-4-[(3-benzoylbenzyl)oxy]-3-methylbut-2-en-1-yl}-L-cysteinyl-N6-{3-[hydroxy(oxo)ammonio]-5-nitrophenyl}-L-lysyl-L-isoleucyl-L-methionine (labels the active site by crosslinking to the biotinylated probe, competitive to Abz-L-Lys-L-Ser-L-Lys-L-The-L-Lys-S-[(2E,6E)-3,7,11-trimethyldodeca-2,6,10-trien-1-yl]-L-Cys-N6-(3,5-dinitrophenyl)-L-LysL-L-Ile-L-Met); Zn2+ (at high concentration)
KM: 0.0019 mM for Abz-L-Lys-L-Ser-L-Lys-L-The-L-Lys-S-[(2E)-4-[(3-benzoylbenzyl)oxy]-3-methylbut-2-en-1-yl]-L-Cys-N6-(3,5-dinitrophenyl)-L-LysL-L-Ile-L-Met (pH 7.5, 30°C); 0.0064 mM for Abz-L-Lys-L-Ser-L-Lys-L-The-L-Lys-S-[(2E,6E)-3,7,11-trimethyldodeca-2,6,10-trien-1-yl]-L-Cys-N6-(3,5-dinitrophenyl)-L-LysL-L-Ile-L-Met (pH 7.5, 30°C)
Localisation: membrane
pH optimum: 7.5 (assay at)
Temperature optimum: 30 °C (assay at)
Names used: Ras converting enzyme 1; Rce1p

Burrows, J.F.; Kelvin, A.A.; McFarlane, C.; Burden, R.E.; McGrattan, M.J.; De la Vega, M.; Govender, U.; Quinn, D.J.; Dib, K.; Gadina, M.; Scott, C.J.; Johnston, J.A. USP17 regulates Ras activation and cell proliferation by blocking RCE1 activity (2009), J. Biol. Chem., 284, 9587-9595.
Organisms: Homo sapiens
Inhibitors (-): USP17 (USP17 deubiquitinates RCE1 and negatively regulates the activity of RCE1. Constitutive expression of USP17 blocks cell growth and decreases Ras activation, knockdown of USP17 expression results in a marked elevation in the level of GTP-bound Ras. USP17 and RCE1 co-localize at the endoplasmic reticulum)
Function: metabolism (the deubiquitinating enzyme USP17 negatively regulates the activity of RCE1); physiological function (RCE1 is involved in Ras trafficking to the plasma membrane and the Ras/MEK/ERK pathway. USP17 regulation of growth is RCE1-dependent, overview)
Localisation: endoplasmic reticulum membrane (RCE1 colocalizes with USP17 in the endoplasmic reticulum)
Source tissue: HeLa cell
Post-translational modification: RCE1 is regulated by ubiquination, deubiquitinating enzyme USP17 negatively regulates the activity of RCE1, overview
Names used: Ras-converting enzyme 1; RCE1

Pei, J.; Mitchell, D.; Dixon, J.; Grishin, N. Expansion of type II CAAX proteases reveals evolutionary origin of gamma-secretase subunit APH-1 (2011), J. Mol. Biol., 410, 18-26.
Organisms: Saccharomyces cerevisiae
Protein: RCE1 (Q03530)
Variants: E156A (inactive); E156Q (the mutant has no in vivo activity); E157A (inactive); F190A (the mutant shows reduced enzymatic activity); H194A (inactive); H248A (inactive); N252A (the mutant shows reduced enzymatic activity)
Names used: Ras converting enzyme; Rce1p

Meissner, D.; Odman-Naresh, J.; Vogelpohl, I.; Merzendorfer, H. A novel role of the yeast CaaX protease Ste24 in chitin synthesis (2010), Mol. Biol. Cell, 21, 2425-2433.
Organisms: Saccharomyces cerevisiae, Saccharomyces cerevisiae BY4741
Protein: RCE1 (Q03530) [Saccharomyces cerevisiae, Saccharomyces cerevisiae BY4741]
Function: malfunction (rce1-deficient cells are highly sensitive toward calcofluor white. Because rce1-deficient single mutants still exhibit a halo due to the activity of the remaining CaaX protease, they are almost indistinguishable from wild type cells. In rce1/ste24 double deletion mutants, no halos are visible) [Saccharomyces cerevisiae]
Names used: RCE1 [Saccharomyces cerevisiae]

Christiansen, J.R.; Kolandaivelu, S.; Bergo, M.O.; Ramamurthy, V. RAS-converting enzyme 1-mediated endoproteolysis is required for trafficking of rod phosphodiesterase 6 to photoreceptor outer segments (2011), Proc. Natl. Acad. Sci. USA, 108, 8862-8866.
Organisms: Mus musculus
Protein: Rce1 (P57791)
Substrates and products: phosphodiesterase 6 + H2O -> ?
Function: malfunction (retinal development proceeds normally in the absence of RAS-converting enzyme 1 (Rce1), but photoreceptor cells fail to respond to light and subsequently degenerate in a rapid fashion. Phosphodiesterase 6 is unable to be transported to the outer segments in Rce1-deficient photoreceptor cells); physiological function (RCE1 is essential for the intracellular trafficking of phosphodiesterase 6 and survival of photoreceptor cells)
Source tissue: retina
Names used: Ras-converting enzyme 1